Pathway figure: An abridged schematic of the gliotoxin biosynthetic pathway, demonstrating GliG, GliK, and GliT activity
Paper: Involvement of Sulfur in the Biosynthesis of Essential Metabolites in Pathogenic Fungi of Animals, Particularly Aspergillus spp.: Molecular and Therapeutic Implications. Aimee M. Traynor, et al. Front Microbiol. 2019;10:2859. PMC6923255, F3

Caption: An abridged schematic of the gliotoxin biosynthetic pathway, demonstrating GliG, GliK, and GliT activity. L-Phe and L-Ser are processed by GliP and GliC to form intermediate (1). (1) Is then doubly thiolated using 2 GSH molecules by GliG, to form a sulphurised intermediate (2). (2) Then undergoes bis-glutamyl elimination, catalyzed by GliK, to yield (3). (3) Then undergoes several more enzymatic reactions to yield (4). The final product, gliotoxin, is then formed from (4) by the closure of the disulfide bridge via GliT (; ; ).
